Targeting phytoprotection in the COVID-19-induced lung damage and associated systemic effects—the evidence-based 3PM proposition to mitigate individual risks
Targeting phytoprotection in the COVID-19-induced lung damage and associated systemic effects—the evidence-based 3PM proposition to mitigate individual risks. Alena Liskova, et al. EPMA J. 2021 Sep;12(3):325-347. PMC8329620, F1

COVID-19: lung injury comprises epithelial, vascular, and fibrotic effects. Abbreviations: ACE2, angiotensin-converting enzyme 2; AFOP, acute fibrinous and organizing pneumonia; DAD, diffuse alveolar damage; IFN, interferon; NET, neutrophil extracellular traps; ROS, reactive oxygen species; TMPRSS2, transmembrane serine protease 2; TNF-α, tumor-necrosis factor-alpha; →, leading to/resulting in. Explanatory notes: SARS-CoV-2 enters the cell through the ACE2 receptor after the activation of the spike domain by TMPRSS2 [, ]. Lung injury by COVID-19 has epithelial, vascular, and fibrotic effects []. Pulmonary alveoli are lined with type I and II epithelial cells surrounded by capillaries to promote gas exchange. SARS-CoV-2-induced alveolar damage → build-up of debris and fluid inside the alveolus (affects gas exchange associated with pro-inflammatory responses, increases vascular permeability, and induces fibrosis with collagen deposition and thrombosis) []. SARS-CoV-2 directly infects alveolar type I and II epithelial cells → loss of epithelial layer and occurrence of DAD (stimulated by the innate immune response). Alveolar capillary damage → fluid accumulation (capillary leak and intra-alveolar hemorrhage). DAD: exudative → hyaline membranes of serum proteins and condensed fibrin [, ], interstitial and alveolar edema, capillary congestion and microthrombi, inflammatory cell infiltrates, scattered fibroblasts, thickening of the alveolar septa, denudation of the alveolar epithelium, and type II hyperplasia within a few days of infection; organizing → proliferation of fibroblasts in septa and alveolar spaces to begin tissue repair through the organization of edema, the disappearance of hyaline membranes, atypia of pneumocytes, thromboembolic in capillaries and pulmonary vessels; fibrotic → stage in approximately 3 to 4 weeks []. Intra-alveolar hemorrhage is also observed in COVID-19 patients. The alveolar space can be infiltrated by inflammatory cells, neutrophils, megakaryocytes, macrophages, and other components that damage its function []. Monocytes recruited into the alveolar space secrete pro-inflammatory cytokines and induce the apoptosis of pneumocytes through the release of IFN through a pathway dependent on TNF-α activating cell death receptors. Macrophages release chemokines and other cytokines → increased permeability and the recruitment of neutrophils. Excessive neutrophil degranulation leads to damage and breakage of the alveolar-capillary barrier []. AFOP → formation of fibrin balls in the alveolar space blocks airflow into the alveoli, formation of hyaline membrane, and thickening of the septa for gas exchange and can also contribute to fibrosis. Loss of type I and II epithelial cells contributes to the flooding of alveoli with blood, edema, or cellular debris due to lost or impaired ion channels; this further degrades epithelial cells and the surfactant layer (reduced area of gas exchange). In response, the surrounding alveoli increase in volume, and the forces on the alveolar walls increase leading to increased stress surrounding the foci of injury, leading to further damage. With the progress of lung injury, more alveoli are damaged which leads to decreased lung compliance. Indeed, alveolar collapse, surfactant dysfunction, intra-alveolar edema, lung inflammation, and focal fibrotic remodeling are all lung stress concentrators that cause further injury progression. Microthrombi were found in autopsies of COVID-19 patients with observed deposition of fibrin within the capillaries. Neutrophils also contribute to capillary damage through NETs, which promote vascular occlusion due to the high neutrophil content of clots in capillaries of the alveolar septa. Platelet, fibrinogen, and neutrophil microthrombi and NET formation associated with immunothrombosis were observed in COVID-19 patients’ lungs when compared with non-COVID-19 controls. Neutrophils generate excessive ROS, which induces further lung damage []

Automatic matches of the figure's words to Mus musculus gene names (unchecked): Ace2, cod, Sacs
